Organism: Mus musculus
Source: CORUM 5.0

Subunits:
- Grik2
- Grik3

Complex: Grik2 (splice variant a)-Grik3 (splice variant b) complex